Interaction between Teneurin-2 and microtubules via EB proteins provides a platform for GABAA receptor exocytosis.
Source: Biofactoid, through Pathway Commons. Organism: Homo sapiens.
Genes (2): MAPRE1, TENM2
These relations were computed from reaction records, so a cited paper may support only one of the underlying steps.

Binary relations derived from the pathway's reactions:
MAPRE1 interacts with TENM2.